rutin biosynthesis

Organisms with evidence: Dimorphandra mollis, Fagopyrum esculentum, Fagopyrum tataricum, Vigna radiata radiata
Source: MetaCyc

Identifier: PWY-5390
Pathway class: Flavonol Biosynthesis
Expected taxonomic range: Magnoliopsida
Expected taxonomic range: Magnoliopsida
References: PMID 13864833, 14084592, 1898019, 20399630, 8693035, 21872967, 3081917, 22441036, 12147730, 22677447, 21062042, 22563787, 9741300, 22113884, 12098601, 5423471, 22445961

Summary:
General Background

Rutin is a flavonol glucoside that is widespread in the plant kingdom, and has been especially found in the Polygonaceae and Fabaceae families. Rutin has several interesting pharmacological properties (e.g. antioxidative activity) that have been exploited in human medicine and nutrition. Quercetin-3-rhamnoside and its rutinoside, i.e. rutin has been demonstrated to possess antimalarial activity [PMID 3081917]. Rutin was identified as one of the most active agents of an aqueous crude extract of Baccharis trimera that was shown to express strong anti-inflammatory and analgesic properties [PMID 8693035]. The inhibitory effect against non-enzymatic lipid peroxidation, deoxyribose degradation [PMID 9741300] and on lipopolysaccharide-induced NO production [PMID 12098601] emphasizes the biological relevance of rutin in the treatment of related human conditions. Moreover, rutin has been shown to be a promising agent against Alzheimer's disease [PMID 22445961] [PMID 22441036], provides resistance to biotrophic and necrotrophic pathogens [PMID 22677447] and showed protective effect against pro-carcinogenic agents [PMID 20399630].

Rutin production in plants has been found to be increased under the influence of UV-B radiation. Ambient radiation was the most effective mean to elevate rutin content, especially in leaves, indicating a possible involvement into UV protection [PMID 12147730]. The high accumulation of rutin in the upper epidermis of leaves in Fagopyrum species also supports its possible role as UV screen [Margna90]. Rutin content in plants also seems to be influenced by the photoperiod as it was promoted under far red (FR) conditions with no obvious changes in the overall production of phenolics [PMID 5423471].

About This Pathway

This pathway mostly describes the metabolic situation found in buckwheat species and represents a branch of the phenylpropanoid biosynthesis (see also flavonoid biosynthesis, flavonol biosynthesis and quercetin glycoside biosynthesis (Arabidopsis)). This has been demonstrated through monitoring the differential expression of involved genes during developmental stages of buckwheat which are characterized by the accumulation of rutin as one of the most abundant flavonol glycoside in this plant [PMID 21872967] [PMID 21062042]. The increased production of rutin after overexpressing the flavonol-specific transcription factor AtMYB12 in Fagopyrum esculentum and observing the expression of genes presumably involved in rutin biosynthesis shows that key enzymes of the phenylpropanoid and flavonoid biosynthetic pathways up to phenylpropanoid biosynthesis, initial reactions are channeled towards rutin formation [PMID 22113884].

An important metabolic step in this pathway is carried out by the flavonol synthase catalyzing the 2-oxoglutarate dependent oxygenation of (+)-taxifolin to form quercetin. The corresponding gene has been cloned, heterologously expressed and characterized with regard to protein structure and catalytic properties [PMID 22563787]. The following conversion in the pathway forming the immediate precursor for rutin, quercetin-3-glucoside (isoquercetin) is realized by the flavonol 3-O-glucosyltransferase [Suzuki05a] [Lucci09] (compare also quercetin glycoside biosynthesis (Arabidopsis)). The enzyme catalyzing the final step in the pathway, i.e. flavonol-3-O-glucoside L-rhamnosyltransferase has been partially purified from mung bean [PMID 13864833] and Dimorphandra mollis (fava d'anta) [Lucci09]. The enzyme catalyzes the transfer of a rhamnosyl group from UDP-β-L-rhamnose to quercetin 3-O-glucoside forming rutin. Although dTDP-rhamnose had been considered as the primary donor [PMID 13864833] it has been demonstrated that UDP-L-rhamnose is the native donor for the transfer of L-rhamnose [PMID 1898019] [PMID 14084592].

It had long been a pending question how exactly UDP-L-rhamnose was biosynthesized in plants. It is clear now that UDP-L-rhamnose can be catalyzed from UDP-D-glucose (see UDP-L-rhamnose biosynthesis) [PMID 1898019] [PMID 14084592] which is an ubiquitous activated nucleotide sugar readily available for metabolic processes in plants.

Reactions in order:
1. (+)-taxifolin + 2-oxoglutarate + oxygen => quercetin + succinate + CO2 + H2O (EC 1.14.20.6; RXN-527)
   enzyme: flavonol synthase, gene not recorded
   enzyme: quercetin synthase [Ginkgo biloba], encoded by ANS/FLS (Q6RIB1)
   enzyme: taxifolin 2-oxoglutarate-dependent dioxygenase [Fagopyrum tataricum], encoded by FLS1 (F5BR59)
   enzyme: trans dihydroquercetin dioxygenase, gene not recorded (protein flavonol synthase)
   enzyme: quercetin synthase [Citrus unshiu], encoded by FLS (Q9ZWQ9)
   enzyme: trans dihydroquercetin dioxygenase [Arabidopsis thaliana], encoded by FLS
   enzyme: trans dihydroquercetin dioxygenase [Equisetum arvense], encoded by FLS
2. UDP-α-D-glucose + quercetin => UDP + quercetin-3-glucoside + H+ (EC 2.4.1.91; RXN1F-462)
   enzyme: quercetin UDP-glucosyltransferase [Arabidopsis thaliana], encoded by UGT71B1 (At3g21750)
   enzyme: quercetin 3-O-glucosyltransferase, gene not recorded (protein flavonol 3-O-glucosyltransferase); inhibited by UDP (allosteric)
   enzyme: quercetin 3-O-glucosyltransferase [Citrus x paradisi], encoded by F3OGT (C5MR71); inhibited by diethylpyrocarbonate, tetranitromethane, diacetyl, UDP (allosteric), Fe2+, 2,4-dinitrobenzenesulfonyl chloride, Zn2+, N-bromosuccinimide, Cu2+, 1-fluoro-2,4-dinitrobenzene, 5,5'-dithio-bis-2-nitrobenzoate
   enzyme: UDP-glucose:quercetin 3-O-glucosyltransferase, gene not recorded (protein flavonol 3-O-glucosyltransferase)
   enzyme: quercetin 3-O-glucosyltransferase, gene not recorded (protein flavonoid 3-O-glucosyltransferase)
   enzyme: quercetin-3-O-glucosyltransferase, gene not recorded
   enzyme: quercetin-3-O-glucosyltransferase [Allium cepa], encoded by UGT73G1 (Q7XJ50)
   enzyme: quercetin 3-O-glucosyltransferase [Rosa hybrid cultivar], encoded by UF3GT2 (A8CDW8)
   enzyme: flavonol 3-O-glucosyltransferase, gene not recorded
   enzyme: UDP-glucose:quercetin 3-O-glucosyltransferase [Arabidopsis thaliana], encoded by AT4g01070, UGT73B2 (UGT73B2)
3. UDP-β-L-rhamnose + quercetin-3-glucoside => rutin + UDP + H+ (EC 2.4.1.159; RXN-8449)
   enzyme: quercetin-3-O-glucoside L-rhamnosyltransferase, gene not recorded (protein flavonol-3-O-glucoside L-rhamnosyltransferase)
   enzyme: flavonol-3-O-glucoside L-rhamnosyltransferase, gene not recorded

Genes (9): ANS/FLS, FLS1, FLS, UGT71B1, F3OGT, UGT73G1, UF3GT2, AT4g01070, UGT73B2
